Gpx1, glutathione peroxidase 1 (Rattus norvegicus)
==================================================

Lipid-related gene in the LIPID MAPS Proteome Database (LMP012405). Gene ID 24404. UniProt Q6PDW8.

Synonyms: GSHPx; GSHPx-1;
Alternate names: glutathione peroxidase 1; GPx-1; cellular glutathione peroxidase;
Map Location: chromosome:8
Summary: This gene product belongs to the family of glutathione peroxidase, which functions in the detoxification of hydrogen peroxide. It contains a selenocysteine (Sec) residue at its active site. The selenocysteine is encoded by the UGA codon, which normally signals translation termination. The 3' UTR of Sec-containing genes have a common stem-loop structure, the sec insertion sequence (SECIS), which is necessary for the recognition of UGA as a Sec codon rather than as a stop signal. [provided by RefSeq, Jul 2008]
Similarity: Belongs to the glutathione peroxidase family
KEGG pathways: Amyotrophic lateral sclerosis (ALS); Arachidonic acid metabolism; Glutathione metabolism; Huntington's disease; Thyroid hormone synthesis
Reactome pathways: Arachidonic acid metabolism; Cellular responses to stress; Detoxification of Reactive Oxygen Species; Metabolism; Metabolism of lipids and lipoproteins; Metabolism of nucleotides; Purine catabolism; Purine metabolism; Synthesis of 12-eicosatetraenoic acid derivatives; Synthesis of 5-eicosatetraenoic acids
GO function: glutathione peroxidase activity (IEA)
GO process: angiogenesis involved in wound healing (IEA); blood vessel endothelial cell migration (IEA); cell redox homeostasis (IEA); endothelial cell development (IEA); fat cell differentiation (IEA); glutathione metabolic process (IEA); heart contraction (IEA); hydrogen peroxide catabolic process (IEA); interaction with symbiont (IEA); intrinsic apoptotic signaling pathway in response to oxidative stress (IEA); myoblast proliferation (IEA); negative regulation of apoptotic process (IEA); negative regulation of cysteine-type endopeptidase activity involved in apoptotic process (IEA); negative regulation of extrinsic apoptotic signaling pathway via death domain receptors (IEA); negative regulation of inflammatory response to antigenic stimulus (IEA); negative regulation of oxidative stress-induced intrinsic apoptotic signaling pathway (IEA); negative regulation of release of cytochrome c from mitochondria (IEA); positive regulation of protein kinase B signaling (IEA); protein oxidation (IEA); regulation of gene expression, epigenetic (IEA); regulation of mammary gland epithelial cell proliferation (IEA); regulation of neuron apoptotic process (IEA); regulation of proteasomal protein catabolic process (IEA); response to gamma radiation (IEA); response to hydroperoxide (IEA); response to selenium ion (IEA); response to symbiotic bacterium (IEA); response to toxic substance (IEA); response to xenobiotic stimulus (IEA); sensory perception of sound (IEA); skeletal muscle fiber development (IEA); skeletal muscle tissue regeneration (IEA); temperature homeostasis (IEA); triglyceride metabolic process (IEA); UV protection (IEA); vasodilation (IEA)
GO component: extracellular vesicular exosome (IEA); mitochondrion (IEA)
Domains: Glutathione peroxidase; Glutathione peroxidase conserved site; Thioredoxin-like fold